Reaction: phytyl phosphate (MNXM12689) + dTTP (MNXM394) = dTDP (MNXM152) + phytyl diphosphate (MNXM741281)
Mass and charge balanced.
Compounds:
- phytyl phosphate (MNXM12689; chebi:75483), C20H39O4P, charge -2, SMILES C/C(=C\COP(=O)([O-])[O-])CCC[C@H](C)CCC[C@H](C)CCCC(C)C
- dTTP (MNXM394; chebi:37568), C10H13N2O14P3, charge -4, SMILES CC1=CN([C@H]2C[C@H](O)[C@@H](COP(=O)([O-])OP(=O)([O-])OP(=O)([O-])[O-])O2)C(=O)NC1=O
- dTDP (MNXM152; chebi:58369), C10H13N2O11P2, charge -3, SMILES CC1=CN([C@H]2C[C@H](O)[C@@H](COP(=O)([O-])OP(=O)([O-])[O-])O2)C(=O)NC1=O
- phytyl diphosphate (MNXM741281; chebi:75434), C20H39O7P2, charge -3, SMILES C/C(=C\COP(=O)([O-])OP(=O)([O-])[O-])CCC[C@H](C)CCC[C@H](C)CCCC(C)C

The same reaction in each source database:
- ModelSEED: H+ + TTP + phytolmonophosphate = dTDP + Phytyl diphosphate

Names: RXN-7763.c.metaexp.TDP_TTP; RXN-7763.d.metaexp.TDP_TTP; RXN-7763.e.metaexp.TDP_TTP
EC numbers: 2.7.4.-
Source identifiers: ModelSEED rxn37301, ModelSEED rxn37311, ModelSEED rxn37321
MetaNetX MNXR182275
